MNXR130113: pyrroline-5-carboxylate reductase

Reaction: NADH + 1-Thiopyrroline-5-carboxylate = L-thioproline + NAD(+)
Not balanced or not checked.
Compounds:
- NADH (MNXM10; chebi:57945), C21H27N7O14P2, charge -2, SMILES NC(=O)C1=CN([C@@H]2O[C@H](COP(=O)([O-])OP(=O)([O-])OC[C@H]3O[C@@H](N4C=NC5=C4N=CN=C5N)[C@H](O)[C@@H]3O)[C@@H](O)[C@H]2O)C=CC1
- 1-Thiopyrroline-5-carboxylate (MNXM164045; sabiorkM:25981)
- L-thioproline (MNXM737054; chebi:45171), C4H7NO2S, charge 0, SMILES O=C(O)[C@@H]1CSCN1
- NAD(+) (MNXM8; chebi:57540), C21H26N7O14P2, charge -1, SMILES NC(=O)C1=CC=C[N+]([C@@H]2O[C@H](COP(=O)([O-])OP(=O)([O-])OC[C@H]3O[C@@H](N4C=NC5=C4N=CN=C5N)[C@H](O)[C@@H]3O)[C@@H](O)[C@H]2O)=C1
EC numbers: 1.5.1.2 (pyrroline-5-carboxylate reductase)

The same reaction in each source database:
- SABIO-RK 10870: NAD+ + Thioproline = NADH + H+ + 1-Thiopyrroline-5-carboxylate
